Sphingomyelin (d18:0)

SwissLipids class SLM:000399812.
Abbreviation: SM(d18:0)
Synonyms: N-acylsphinganine-1-phosphocholine
Parent class: Sphingomyelin
Formula: C24H50N2O6PR
SMILES: CCCCCCCCCCCCCCC[C@@H](O)[C@H](COP([O-])(=O)OCC[N+](C)(C)C)NC([*])=O
ChEBI: CHEBI:67090
Lipid structures in the class: 85